Curated chemical-gene interactions, Comparative Toxicogenomics Database
Organism: Macaca mulatta

Effects on cell and tissue processes:
- the compound results in decreased cellular metabolic process, in Hepatocytes, Cells, Cultured (PMID 34509578)
- the compound results in decreased cellular response to DNA damage stimulus, in Hepatocytes, Cells, Cultured (PMID 34509578)

Compound: Cyclophosphamide (MeSH D003520)
